Drug group: Non-selective monoamine oxidase inhibitor
KEGG drug group DG01519

[Class]
- Neuropsychiatric agent
- DG01568  MAO inhibitor

[Members]
- D02580  Isocarboxazid (INN)
- D07337  Nialamide (INN)
- Phenelzine
- D08349  Phenelzine (BAN)
- D00505  Phenelzine sulfate (USP)  <US>
- Tranylcypromine
- D08625  Tranylcypromine (INN)
- D00826  Tranylcypromine sulfate (USP)  <US>
- Iproniazide
- D02579  Iproniazid (INN)
- D08085  Iproniazid phosphate
- D07338  Iproclozide (INN)
- Pargyline
- D08453  Pargyline (INN)
- D02564  Pargyline hydrochloride (USAN)
- Isoniazid
- D00346  Isoniazid (JP19/USP/INN)  <JP/US>
- D01501  Isoniazid calcium pyruvinate (JAN)
- D02002  Isoniazid sodium methanesulfonate hydrate (JAN)
- D09773  Isoniazid glucuronate sodium (JAN)
- D01888  Safrazine hydrochloride (JAN)
- D03239  Ladostigil tartrate (USAN)
- D03409  Caroxazone (USAN/INN)
- D04092  Etryptamine acetate (USAN)
